avenacin A-1 biosynthesis

7 reactions in ModelSEED biochemistry, ordered through shared intermediates.

1. beta-amyrin epoxidase (rxn41273): O2 + beta-Amyrin + Reduced flavin <=> H2O + H+ + Flavin + 12,13beta-epoxy-beta-amyrin
2. 12,13beta-epoxy-beta-amyrin monohydroxylase (rxn47171): O2 + Reduced flavin + 12,13beta-epoxy-beta-amyrin <=> H2O + H+ + Flavin + 12,13beta-epoxy-16beta-hydroxy-beta-amyrin
3. unnamed reaction (rxn40845): 12,13beta-epoxy-16beta-hydroxy-beta-amyrin => monodeglucosyl des-acyl avenacin A
4. unnamed reaction (rxn45699): UDP-glucose + monodeglucosyl des-acyl avenacin A <=> UDP + H+ + des-acyl avenacin A
5. des-acyl avenacin A acyltransferase (rxn46787): des-acyl avenacin A + N-methylanthraniloyl-beta-D-glucopyranose <=> D-Glucose + Avenacin A-1
6. unnamed reaction (rxn41938): O2 + beta-Amyrin + Reduced flavin <=> H2O + H+ + Flavin + 16beta-hydroxy-beta-amyrin. EC 1.14.14.63
7. 16beta-hydroxy-beta-amyrin epoxidase (rxn47820): O2 + Reduced flavin + 16beta-hydroxy-beta-amyrin <=> H2O + H+ + Flavin + 12,13beta-epoxy-16beta-hydroxy-beta-amyrin

Classes: Triterpenoid Biosynthesis; Terpenoid Biosynthesis; Secondary Metabolite Biosynthesis

Contained in: superpathway of avenacin A biosynthesis